# Ompenaclid (USAN/INN)
KEGG drug D12779
Also called: 3-Guanidinopropionic acid

Properties:
* Formula: C4H9N3O2
* Exact mass: 131.0695
* Mol weight: 131.13

Efficacy:
* Antineoplastic, Creatine transporter inhibitor

Targets:
* SLC6A8

Classification:
* Target-based classification of drugs > Transporters > Solute carrier family > SLC6 > SLC6A8

Comment:
* Treatment of relapsed/refractory colorectal cancer
* Same as: C03065
* Chemical structure group: DG03290

Cross-references:
* CAS: 353-09-3
* PubChem: 497621192
